Organism: Escherichia coli K-12

Function
Involved in transporter activity. Non-specific porin.

Transport
(S)-(+)-allantoin: Extracellular Space => Periplasmic Space; transporter in Outer Membrane
Allantoin: Periplasmic Space => Cytosol; transporter in Inner Membrane

Enzyme or complex: Outer membrane pore protein N (Outer membrane protein N, ompN, UniProt P77747)